Organism: Rhizobium meliloti (strain 1021) (Ensifer meliloti) (Sinorhizobium meliloti)

Sub-pathway: (R)-lactate from methylglyoxal
Step 2 of 2: Hydroxyacylglutathione hydrolase, gene gloB (R02664), UniProt Q92MF8, EC 3.1.2.6
  an S-(2-hydroxyacyl)glutathione + H2O = a 2-hydroxy carboxylate + glutathione + H(+) [RHEA:21864]
  Cofactors: Zn(2+)
  Evidence for the pathway: by sequence model

Pathway: methylglyoxal degradation (secondary metabolite metabolism) in Rhizobium meliloti (strain 1021) (Ensifer meliloti) (Sinorhizobium meliloti).
